# MTCL2
Organism: Homo sapiens
Identifier: O94964
Protein name: Microtubule cross-linking factor 2

Regulation collected from pathway and interaction resources:
1. AR (Androgen receptor) regulates transcription of MTCL2 [HTRIdb; PMID 20610535]
2. E2F4 (Transcription factor E2F4) regulates transcription of MTCL2 [HTRIdb; PMID 17531812]

Intercellular roles and location: ecm, intracellular, secreted